Organism: Methylorubrum extorquens (strain PA1) (Methylobacterium extorquens)

Sub-pathway: L-valine from pyruvate
Step 2 of 4: Ketol-acid reductoisomerase (NADP(+)), gene ilvC (Mext_0285), UniProt A9VZF3, EC 1.1.1.86
  (2R)-2,3-dihydroxy-3-methylbutanoate + NADP(+) = (2S)-2-acetolactate + NADPH + H(+) [RHEA:22068]
  (2R,3R)-2,3-dihydroxy-3-methylpentanoate + NADP(+) = (S)-2-ethyl-2-hydroxy-3-oxobutanoate + NADPH + H(+) [RHEA:13493]
  Cofactors: Mg(2+)
  Function: Involved in the biosynthesis of branched-chain amino acids (BCAA). Catalyzes an alkyl-migration followed by a ketol-acid reduction of (S)-2-acetolactate (S2AL) to yield (R)-2,3-dihydroxy-isovalerate. In the isomerase reaction, S2AL is rearranged via a Mg-dependent methyl migration to produce 3-hydroxy-3-methyl-2-ketobutyrate (HMKB). In the reductase reaction, this 2-ketoacid undergoes a metal-dependent reduction by NADPH to yield (R)-2,3-dihydroxy-isovalerate.
  Evidence for the pathway: by sequence model

Pathway: L-valine biosynthesis (amino-acid biosynthesis) in Methylorubrum extorquens (strain PA1) (Methylobacterium extorquens).
